Type: small molecule
Organism: Homo sapiens

Targets:
[this small molecule] down-regulates the quantity of Ferritin (complex) by binding. PMID 39534872

Regulator: iron(2+)
Identifier: CHEBI:29033